Organism: Homo sapiens

Regulation collected from pathway and interaction resources:
AR (Androgen receptor) regulates transcription of [this gene product] [HTRIdb; PMID 20610535]

Intercellular roles and location: intracellular

Target: ANKRD36B
Identifier: Q8N2N9
Protein name: Ankyrin repeat domain-containing protein 36B